LCE3B (Homo sapiens): relations recorded in Comparative Toxicogenomics Database
Pathway Commons computed the links between genes from records about chemicals. Many just mean that two genes share a chemical or a treatment in the cited papers.

LCE3B is affected by CGP 52608 [PMID 28238834]; all-trans-retinoic acid [PMID 23724009]; atrazine [PMID 22378314]; paracetamol [PMID 22230336].
LCE3B is in a complex with RORA.